Reaction: 3(S)-hydroxy-tetracosa-12,15,18,21-all-cis-tetraenoyl-CoA + NADP(+) = (9Z,12Z,15Z,18Z)-3-oxotetracosatetraenoyl-CoA + H(+) + NADPH
Mass and charge balanced.
Compounds:
- 3(S)-hydroxy-tetracosa-12,15,18,21-all-cis-tetraenoyl-CoA (MNXM1101989; biggM:CE4849), C45H70N7O18P3S, charge -4, SMILES CC/C=C\C/C=C\C/C=C\C/C=C\CCCCCCCC[C@H](O)CC(=O)SCCNC(=O)CCNC(=O)[C@H](O)C(C)(C)COP(=O)([O-])OP(=O)([O-])OC[C@@H]1O[C@H](N2C=NC3=C(N)N=CN=C32)[C@H](O)[C@@H]1OP(=O)([O-])[O-]
- NADP(+) (MNXM5; chebi:58349), C21H25N7O17P3, charge -3, SMILES NC(=O)C1=CC=C[N+]([C@@H]2O[C@H](COP(=O)([O-])OP(=O)([O-])OC[C@H]3O[C@@H](N4C=NC5=C4N=CN=C5N)[C@H](OP(=O)([O-])[O-])[C@@H]3O)[C@@H](O)[C@H]2O)=C1
- (9Z,12Z,15Z,18Z)-3-oxotetracosatetraenoyl-CoA (MNXM1102116; chebi:73857), C45H68N7O18P3S, charge -4, SMILES CCCCC/C=C\C/C=C\C/C=C\C/C=C\CCCCCC(=O)CC(=O)SCCNC(=O)CCNC(=O)[C@H](O)C(C)(C)COP(=O)([O-])OP(=O)([O-])OC[C@H]1O[C@@H](N2C=NC3=C2N=CN=C3N)[C@H](O)[C@@H]1OP(=O)([O-])[O-]
- H(+) (MNXM1; mnx:PROTON), H, charge 1, SMILES [H+]
- NADPH (MNXM738702; chebi:57783), C21H26N7O17P3, charge -4, SMILES NC(=O)C1=CN([C@@H]2O[C@H](COP(=O)([O-])OP(=O)([O-])OC[C@H]3O[C@@H](N4C=NC5=C4N=CN=C5N)[C@H](OP(=O)([O-])[O-])[C@@H]3O)[C@@H](O)[C@H]2O)C=CC1

The same reaction in each source database:
- BiGG: Nicotinamide adenine dinucleotide phosphate + 3(S)-hydroxy-tetracosa-12,15,18,21-all-cis-tetraenoyl-CoA = H+ + Nicotinamide adenine dinucleotide phosphate - reduced + 3-oxo-tetracosa-9,12,15,18-all-cis-tetraenoyl-CoA

Names: RE3154

Source identifiers: BiGG RE3154C, BiGG RE3154R
MetaNetX MNXR103810
